1,7-phenanthroline
Homo sapiens, Comparative Toxicogenomics Database, MeSH C053486

1,7-phenanthroline results in decreased activity of protein:
- AKR1C1 (PMID 8573067)
